One subsystem of Bordbar2011_TissueSpecific-Adipocyte_MetabolicNetwork (BioModels MODEL1111070000), a genome-scale metabolic model of Homo sapiens: 55 reactions and 148 genes.

reaction | equation | compartment | EC | gene rule | PMID
adenylate kinase | AMP + ATP ⇌ 2 ADP | cytoplasm | 2.7.4.3 | NM_012093.2 or NM_000476.1 or NM_152327.1 or NM_174858.1 | -
adenylate kinase, mitochondrial | AMP + ATP ⇌ 2 ADP | mitochondrion | 2.7.4.3 | NM_013410.2 or NM_001005353.1 or NM_203464.1 or NM_013411.3 or NM_001625.2 | -
adenylate cyclase | ATP → cAMP + Diphosphate | cytoplasm | 4.6.1.1 | NM_139247.2 or NM_183357.1 or NM_001115.1 or NM_018417.2 or NM_004036.2 or NM_020983.2 or NM_015270.2 or NM_001116.2 or NM_021116.1 or NM_020546.1 or NM_001114.2 | -
3',5'-cyclic-nucleotide phosphodiesterase | cAMP + H2O → AMP + H+ | cytoplasm | 3.1.4.17, 3.1.4.53 | NM_000924.2 or NM_002599.1 or NM_006661.1 or NM_005020.1 or NM_000921.3 or NM_002603.1 or NM_018945.3 or NM_000922.2 or NM_001098819.1 or NM_001111307.1 or NM_001098818.1 or NM_001104631.1 or NM_000923.1 or NM_001077358.1 or NM_001111308.1 or NM_001029854.1 or NM_001077197.1 or NM_002604.1 or NM_005019.3 or NM_001003683.1 or NM_001037341.1 or NM_003719.2 or NM_016953.2 or NM_001077196.1 or NM_002605.2 or NM_173454.1 or NM_001029853.1 or NM_001029852.1 or NM_001029851.1 or NM_001037339.1 or NM_001111309.1 or NM_002600.3 or NM_001037340.1 or NM_006202.1 or NM_006203.3 | -
adenylosuccinate synthetase | L-Aspartate + GTP + IMP → N6-(1,2-Dicarboxyethyl)-AMP + GDP + 2 H+ + Phosphate | cytoplasm | 6.3.4.4 | NM_152328.3 or NM_199165.1 or NM_001126.2 | -
adenylsuccinate lyase | N6-(1,2-Dicarboxyethyl)-AMP ⇌ AMP + Fumarate | cytoplasm | 4.3.2.2 | NM_000026.1 | -
adenylosuccinate lyase | (S)-2-[5-Amino-1-(5-phospho-D-ribosyl)imidazole-4-carboxamido]succinate ⇌ 5-Amino-1-(5-Phospho-D-ribosyl)imidazole-4-carboxamide + Fumarate | cytoplasm | 4.3.2.2 | NM_000026.1 | -
phosphoribosylaminoimidazolecarboxamide formyltransferase | 10-Formyltetrahydrofolate + 5-Amino-1-(5-Phospho-D-ribosyl)imidazole-4-carboxamide ⇌ 5-Formamido-1-(5-phospho-D-ribosyl)imidazole-4-carboxamide + 5,6,7,8-Tetrahydrofolate | cytoplasm | 2.1.2.3 | NM_004044.4 | -
IMP cyclohydrolase | H2O + IMP ⇌ 5-Formamido-1-(5-phospho-D-ribosyl)imidazole-4-carboxamide | cytoplasm | 2.1.2.3, 3.5.4.10 | NM_004044.4 | -
carbamoyl-phosphate synthase (glutamine-hydrolysing) | 2 ATP + L-Glutamine + H2O + Bicarbonate → 2 ADP + Carbamoyl phosphate + L-Glutamate + 2 H+ + Phosphate | cytoplasm | 6.3.5.5 | NM_004341.3 | -
aspartate carbamoyltransferase (reversible) | L-Aspartate + Carbamoyl phosphate ⇌ N-Carbamoyl-L-aspartate + H+ + Phosphate | cytoplasm | - | NM_004341.3 | -
dihydroorotase | (S)-Dihydroorotate + H2O ⇌ N-Carbamoyl-L-aspartate + H+ | cytoplasm | 3.5.2.3 | NM_004341.3 | -
cytidylate kinase (CMP) | ATP + CMP ⇌ ADP + CDP | cytoplasm | 2.7.4.14, 2.7.4.25 | NM_016308.1 | -
cytidylate kinase (CMP)(GTP) | CMP + GTP ⇌ CDP + GDP | cytoplasm | - | - | -
nucleoside-diphosphate kinase (ATP:CDP) | ATP + CDP ⇌ ADP + CTP | cytoplasm | 2.7.4.6 | (NM_001018137.1 and NM_198175.1) or NM_197972.1 or NM_005793.3 or NM_013330.3 or (NM_000269.2 and NM_001018138.1) or (NM_000269.2 and NM_001018139.1) or (NM_001018138.1 and NM_198175.1) or (NM_001018139.1 and NM_198175.1) or NM_002513.2 or (NM_000269.2 and NM_001018137.1) or (NM_000269.2 and NM_002512.2) or (NM_002512.2 and NM_198175.1) | -
ribonucleoside-diphosphate reductase (CDP) | CDP + Reduced thioredoxin → dCDP + H2O + Oxidized thioredoxin | cytoplasm | 1.17.4.1 | (NM_001033.2 and NM_001034.1) and NM_003329.2 | -
nucleoside-diphosphatase (dCDP) | dCDP + H2O → dCMP + H+ + Phosphate | cytoplasm | 3.6.1.12, 3.6.1.6 | NM_004901.1 | -
dCMP deaminase | dCMP + H+ + H2O → dUMP + Ammonium | cytoplasm | - | NM_001921.2 or NM_001012732.1 | -
thymidylate synthase | dUMP + 5,10-Methylenetetrahydrofolate ⇌ 7,8-Dihydrofolate + dTMP | cytoplasm | - | NM_001071.1 | -
dTMP kinase | ATP + dTMP ⇌ ADP + dTDP | cytoplasm | 2.7.4.12, 2.7.4.13, 2.7.4.9 | NM_012145.2 | -
nucleoside-diphosphate kinase (ATP:dTDP) | ATP + dTDP ⇌ ADP + dTTP | cytoplasm | 2.7.4.6 | NM_002513.2 or NM_197972.1 or (NM_001018137.1 and NM_198175.1) or NM_005793.3 or (NM_000269.2 and NM_001018138.1) or (NM_000269.2 and NM_001018139.1) or (NM_000269.2 and NM_002512.2) or (NM_002512.2 and NM_198175.1) or (NM_001018138.1 and NM_198175.1) or (NM_001018139.1 and NM_198175.1) or (NM_000269.2 and NM_001018137.1) or NM_013330.3 | -
5'-nucleotidase (dTMP) | dTMP + H2O → Phosphate + Thymidine | cytoplasm | 3.1.3.35, 3.1.3.5, 3.1.3.89 | NM_014595.1 | -
thymidine kinase (ATP:thymidine) | ATP + Thymidine → ADP + dTMP + H+ | cytoplasm | 2.7.1.145, 2.7.1.21 | NM_003258.1 | -
uridylate kinase (dUMP) | ATP + dUMP ⇌ ADP + dUDP | cytoplasm | - | NM_016308.1 or NM_012145.2 | -
nucleoside-diphosphatase (dUDP) | dUDP + H2O → dUMP + H+ + Phosphate | cytoplasm | 3.6.1.23 | NM_001948.3 or NM_001025249.1 or NM_001025248.1 | -
nucleoside-diphosphate kinase (ATP:dCDP) | ATP + dCDP ⇌ ADP + dCTP | cytoplasm | 2.7.4.6 | (NM_000269.2 and NM_001018137.1) or NM_013330.3 or NM_002513.2 or NM_197972.1 or (NM_000269.2 and NM_001018139.1) or (NM_000269.2 and NM_001018138.1) or (NM_000269.2 and NM_002512.2) or (NM_001018138.1 and NM_198175.1) or (NM_001018139.1 and NM_198175.1) or (NM_002512.2 and NM_198175.1) or (NM_001018137.1 and NM_198175.1) or NM_005793.3 | -
cytidylate kinase (CMP), mitochondrial | ATP + CMP ⇌ ADP + CDP | mitochondrion | 2.7.4.14, 2.7.4.25 | NM_207315.1 | -
nucleoside-diphosphate kinase (ATP:CDP), mitochondrial | ATP + CDP ⇌ ADP + CTP | mitochondrion | 2.7.4.6 | NM_005009.2 | -
dihydroorotate dehydrogenase (mitochondrial) | (S)-Dihydroorotate [cytoplasm] + Ubiquinone-10 [mitochondrion] ⇌ Orotate [cytoplasm] + Ubiquinol-10 [mitochondrion] | several | - | NM_001025193.1 | -
orotate phosphoribosyltransferase | Orotidine 5'-phosphate + Diphosphate ⇌ Orotate + 5-Phospho-alpha-D-ribose 1-diphosphate | cytoplasm | 2.4.2.10 | NM_000373.1 | -
phosphoribosylpyrophosphate synthetase | ATP + alpha-D-Ribose 5-phosphate ⇌ AMP + H+ + 5-Phospho-alpha-D-ribose 1-diphosphate | cytoplasm | 2.7.6.1 | NM_002764.2 or NM_001039091.1 or NM_002765.3 or NM_175886.2 | -
guanylate cyclase | GTP → 3',5'-Cyclic GMP + Diphosphate | cytoplasm | 4.6.1.1, 4.6.1.2 | NM_000906.2 or NM_003995.3 or NM_000180.1 or (NM_000856.2 and NM_000857.1) or (NM_000855.1 and NM_000857.1) or NM_004963.1 or NM_001522.1 | -
3',5'-cyclic-nucleotide phosphodiesterase | 3',5'-Cyclic GMP + H2O → GMP + H+ | cytoplasm | 3.1.4.17, 3.1.4.35 | NM_000922.2 or NM_033437.2 or NM_033430.2 or NM_001001577.1 or NM_006661.1 or NM_005019.3 or NM_000924.2 or NM_005020.1 or NM_001083.3 or NM_001001568.1 or NM_001001569.1 or NM_001001572.1 or NM_002606.2 or NM_001001567.1 or NM_001001585.1 or NM_001001580.1 or NM_001001570.1 or NM_001077358.1 or (NM_000283.1 and NM_000440.1 and NM_002601.2 and NM_002602.1 and NM_006204.2) or (NM_000283.1 and NM_000440.1 and NM_002601.2 and NM_006204.2 and NM_006205.1) or NM_001001584.1 or NM_001001581.1 or NM_001001576.1 or NM_001001573.1 or NM_001001575.1 or NM_001001583.1 or NM_001001574.1 or NM_001001579.1 or NM_001001582.1 or NM_001003683.1 or NM_002599.1 or NM_000921.3 or NM_016953.2 or NM_001077196.1 or NM_001001578.1 or NM_001001571.1 or NM_001077197.1 | -
guanylate kinase (GMP:ATP) | ATP + GMP ⇌ ADP + GDP | cytoplasm | 2.7.4.8 | NM_000858.4 | -
IMP dehydrogenase | H2O + IMP + NAD+ → H+ + NADH + Xanthosine 5'-phosphate | cytoplasm | 1.1.1.205 | NM_183243.1 or NM_000883.2 or NM_001102605.1 or NM_000884.2 | -
GMP synthase (glutamine-hydrolysing) | ATP + L-Glutamine + H2O + Xanthosine 5'-phosphate → AMP + L-Glutamate + GMP + 2 H+ + Diphosphate | cytoplasm | 6.3.5.2 | NM_003875.2 | -
nucleoside-diphosphate kinase (ATP:GDP) | ATP + GDP ⇌ ADP + GTP | cytoplasm | 2.7.4.6 | (NM_001018137.1 and NM_198175.1) or (NM_000269.2 and NM_001018137.1) or NM_002513.2 or NM_005793.3 or (NM_000269.2 and NM_001018138.1) or (NM_000269.2 and NM_002512.2) or (NM_002512.2 and NM_198175.1) or (NM_000269.2 and NM_001018139.1) or (NM_001018138.1 and NM_198175.1) or (NM_001018139.1 and NM_198175.1) or NM_013330.3 or NM_197972.1 | -
nucleoside-diphosphate kinase (ATP:GDP) | ATP + GDP ⇌ ADP + GTP | mitochondrion | 2.7.4.6 | NM_005009.2 | -
nucleoside-diphosphate kinase (ATP:UDP) | ATP + UDP ⇌ ADP + UTP | cytoplasm | 2.7.4.6 | NM_013330.3 or NM_197972.1 or NM_002513.2 or NM_005793.3 or (NM_000269.2 and NM_002512.2) or (NM_001018138.1 and NM_198175.1) or (NM_002512.2 and NM_198175.1) or (NM_000269.2 and NM_001018138.1) or (NM_000269.2 and NM_001018139.1) or (NM_001018139.1 and NM_198175.1) or (NM_001018137.1 and NM_198175.1) or (NM_000269.2 and NM_001018137.1) | -
CTP synthase (NH3) | ATP + Ammonium + UTP → ADP + CTP + 2 H+ + Phosphate | cytoplasm | 6.3.4.2 | NM_001905.1 | -
5'-nucleotidase (AMP) | AMP + H2O → Adenosine + Phosphate | cytoplasm | 3.1.3.5 | NM_033253.2 or NM_001002006.1 or NM_012229.2 | -
adenosine kinase | Adenosine + ATP → ADP + AMP + H+ | cytoplasm | 2.7.1.20, 2.7.1.74 | NM_006721.2 or NM_001123.2 | -
Nucleoside triphosphate pyrophosphorylase (atp) | ATP + H2O → AMP + H+ + Diphosphate | mitochondrion | - | - | -
orotidine-5'-phosphate decarboxylase | H+ + Orotidine 5'-phosphate → CO2 + UMP | cytoplasm | 4.1.1.23 | NM_000373.1 | -
phosphoribosylglycinamide synthetase | ATP + Glycine + 5-Phospho-beta-D-ribosylamine → ADP + N1-(5-Phospho-D-ribosyl)glycinamide + H+ + Phosphate | cytoplasm | - | NM_000819.3 or NM_175085.1 | -
phosphoribosylglycinamide formyltransferase, irreversible | 10-Formyltetrahydrofolate + N1-(5-Phospho-D-ribosyl)glycinamide → N2-Formyl-N1-(5-phospho-D-ribosyl)glycinamide + H+ + 5,6,7,8-Tetrahydrofolate | cytoplasm | - | NM_175085.1 or NM_000819.3 | -
phosphoribosylformylglycinamidine synthase | ATP + N2-Formyl-N1-(5-phospho-D-ribosyl)glycinamide + L-Glutamine + H2O → ADP + 2-(Formamido)-N1-(5-phospho-D-ribosyl)acetamidine + L-Glutamate + 2 H+ + Phosphate | cytoplasm | 6.3.5.3 | NM_012393.1 | -
phosphoribosylaminoimidazole synthetase | ATP + 2-(Formamido)-N1-(5-phospho-D-ribosyl)acetamidine → ADP + 5-amino-1-(5-phospho-D-ribosyl)imidazole + H+ + Phosphate | cytoplasm | 6.3.3.1 | NM_175085.1 or NM_000819.3 | -
phosphoribosylaminoimidazole carboxylase | 5-amino-1-(5-phospho-D-ribosyl)imidazole + CO2 ⇌ 5-amino-1-(5-phospho-D-ribosyl)imidazole-4-carboxylate + H+ | cytoplasm | 4.1.1.21 | NM_001079524.1 or NM_006452.3 or NM_001079525.1 | -
phosphoribosylaminoimidazolesuccinocarboxamide synthase | 5-amino-1-(5-phospho-D-ribosyl)imidazole-4-carboxylate + L-Aspartate + ATP ⇌ (S)-2-[5-Amino-1-(5-phospho-D-ribosyl)imidazole-4-carboxamido]succinate + ADP + H+ + Phosphate | cytoplasm | - | NM_006452.3 or NM_001079525.1 or NM_001079524.1 | -
ribonucleoside-diphosphate reductase (ADP) | ADP + Reduced thioredoxin → dADP + H2O + Oxidized thioredoxin | cytoplasm | 1.17.4.1 | (NM_001033.2 and NM_001034.1) and NM_003329.2 | -
nucleoside-diphosphate kinase (ATP:dADP) | ATP + dADP ⇌ ADP + dATP | cytoplasm | 2.7.4.6 | NM_005793.3 or NM_013330.3 or NM_002513.2 or (NM_000269.2 and NM_001018138.1) or (NM_001018139.1 and NM_198175.1) or (NM_000269.2 and NM_001018139.1) or (NM_000269.2 and NM_002512.2) or (NM_001018138.1 and NM_198175.1) or (NM_002512.2 and NM_198175.1) or (NM_001018137.1 and NM_198175.1) or (NM_000269.2 and NM_001018137.1) or NM_197972.1 | -
ribonucleoside-diphosphate reductase (GDP) | GDP + Reduced thioredoxin → dGDP + H2O + Oxidized thioredoxin | cytoplasm | 1.17.4.1 | (NM_001033.2 and NM_001034.1) and NM_003329.2 | -
nucleoside-diphosphate kinase (ATP:dGDP) | ATP + dGDP ⇌ ADP + dGTP | cytoplasm | 2.7.4.6 | (NM_000269.2 and NM_001018137.1) or (NM_001018137.1 and NM_198175.1) or NM_002513.2 or NM_005793.3 or NM_013330.3 or (NM_000269.2 and NM_001018138.1) or (NM_000269.2 and NM_002512.2) or (NM_001018139.1 and NM_198175.1) or (NM_002512.2 and NM_198175.1) or (NM_000269.2 and NM_001018139.1) or (NM_001018138.1 and NM_198175.1) or NM_197972.1 | -
ribonucleoside-diphosphate reductase (UDP) | Reduced thioredoxin + UDP → dUDP + H2O + Oxidized thioredoxin | cytoplasm | 1.17.4.1 | (NM_001033.2 and NM_001034.1) and NM_003329.2 | -

Genes: NM_012093.2, NM_000476.1, NM_152327.1, NM_174858.1, NM_013410.2, NM_001005353.1, NM_203464.1, NM_013411.3, NM_001625.2, NM_139247.2, NM_183357.1, NM_001115.1, NM_018417.2, NM_004036.2, NM_020983.2, NM_015270.2, NM_001116.2, NM_021116.1, NM_020546.1, NM_001114.2, NM_006721.2, NM_001123.2, NM_000026.1, NM_152328.3, NM_199165.1, NM_001126.2, NM_004044.4, NM_001079524.1, NM_006452.3, NM_001079525.1, NM_004341.3, NM_001905.1, NM_016308.1, NM_207315.1, NM_001921.2, NM_001012732.1, NM_001025193.1, NM_012145.2, NM_175085.1, NM_000819.3, NM_000858.4, NM_003875.2, NM_000906.2, NM_003995.3, NM_000180.1, NM_000856.2, NM_000857.1, NM_000855.1, NM_004963.1, NM_001522.1, NM_183243.1, NM_000883.2, NM_001102605.1, NM_000884.2, NM_004901.1, NM_001948.3, NM_001025249.1, NM_001025248.1, NM_001018137.1, NM_198175.1, NM_000269.2, NM_002513.2, NM_005793.3, NM_001018138.1, NM_002512.2, NM_001018139.1, NM_013330.3, NM_197972.1, NM_005009.2, NM_014595.1, NM_033253.2, NM_001002006.1, NM_012229.2, NM_000373.1, NM_000924.2, NM_002599.1, NM_006661.1, NM_005020.1, NM_000921.3, NM_002603.1, NM_018945.3, NM_000922.2, NM_001098819.1, NM_001111307.1, NM_001098818.1, NM_001104631.1, NM_000923.1, NM_001077358.1, NM_001111308.1, NM_001029854.1, NM_001077197.1, NM_002604.1, NM_005019.3, NM_001003683.1, NM_001037341.1, NM_003719.2, NM_016953.2, NM_001077196.1, NM_002605.2, NM_173454.1, NM_001029853.1, NM_001029852.1, NM_001029851.1, NM_001037339.1, NM_001111309.1, NM_002600.3, NM_001037340.1, NM_006202.1, NM_006203.3, NM_033437.2, NM_033430.2, NM_001001577.1, NM_001083.3, NM_001001568.1, NM_001001569.1, NM_001001572.1, NM_002606.2, NM_001001567.1, NM_001001585.1, NM_001001580.1, NM_001001570.1, NM_000283.1, NM_000440.1, NM_002601.2, NM_002602.1, NM_006204.2, NM_006205.1, NM_001001584.1, NM_001001581.1, NM_001001576.1, NM_001001573.1, NM_001001575.1, NM_001001583.1, NM_001001574.1, NM_001001579.1, NM_001001582.1, NM_001001578.1, NM_001001571.1, NM_012393.1, NM_002764.2, NM_001039091.1, NM_002765.3, NM_175886.2, NM_001033.2, NM_001034.1, NM_003329.2, NM_003258.1, NM_001071.1

Subsystem: Nucleotide Metabolism